MNXR178407: RXN0-287.c

Reaction: CPLX-125 = PC00007 + L-tryptophan
Not balanced or not checked.
Compounds:
- CPLX-125 (MNXM507111; seedM:cpd29103)
- PC00007 (MNXM588807; seedM:cpd29441)
- L-tryptophan (MNXM741553; chebi:57912), C11H12N2O2, charge 0, SMILES [NH3+][C@@H](CC1=CNC2=C1C=CC=C2)C(=O)[O-]

The same reaction in each source database:
- ModelSEED rxn28634 (RXN0-287.c): L-Tryptophan + PC00007 = CPLX-125
